UDP-α-D-glucose biosynthesis

Organisms with evidence: Saccharomyces cerevisiae, Homo sapiens, Arabidopsis thaliana, Bacillus subtilis, Pseudomonas aeruginosa, Escherichia coli str. K-12 substr. MG1655, Mycobacterium tuberculosis H37Rv, Bifidobacterium longum, Lactococcus lactis, Solanum tuberosum, Yersinia enterocolitica (type O:8), Mus musculus, Bacillus subtilis subsp. subtilis str. 168, Lathyrus oleraceus, Staphylococcus aureus, Leishmania major, Mycoplasmoides pneumoniae M129, Haloferax volcanii, Cucumis melo
Source: MetaCyc

Identifier: PWY-7343
Synonyms: UDP-α-D-glucose biosynthesis; UDP-D-glucose biosynthesis
Pathway class: UDP-sugar Biosynthesis
Part of: colanic acid building blocks biosynthesis; L-ascorbate biosynthesis V (euglena, D-galacturonate pathway); superpathway of UDP-glucose-derived O-antigen building blocks biosynthesis; sucrose biosynthesis I (from photosynthesis)
Expected taxonomic range: Eukaryota; Bacteria; Archaea

Reaction steps:
1. D-glucopyranose 6-phosphate <=> α-D-glucopyranose 1-phosphate (EC 5.4.2.2; PHOSPHOGLUCMUT-RXN)
   enzyme: phosphoglucomutase [Saccharomyces cerevisiae], encoded by PGM2 (YMR105C); inhibited by Li+
   enzyme: phosphoglucomutase [Homo sapiens], encoded by PGM2 (MSTP006)
   enzyme: phosphoglucomutase [Arabidopsis thaliana], encoded by PGM (At5g51820)
   enzyme: phosphoglucomutase [Saccharomyces cerevisiae], encoded by PGM1 (YKL127W)
   enzyme: α-phosphoglucomutase [Bacillus subtilis], encoded by pgcA (BSU09310)
   enzyme: phosphoglucomutase [Pseudomonas aeruginosa], encoded by algC (PA5322); cofactors: Mg2+
   enzyme: α-phosphoglucomutase, gene not recorded (protein StpPGM)
   enzyme: phosphoglucomutase [Homo sapiens], encoded by PGM2 (MSTP006); activated by Mg2+ (allosteric)
   enzyme: phosphoglucomutase [Escherichia coli], encoded by pgm (b0688); cofactors: Mg2+; activated by α-glucose 1,6-bisphosphate, L-cysteine; inhibited by acetyl-CoA (noncompetitive), GTP (noncompetitive), Be2+, p-chloromercuribenzoate, α-glucose 1,6-bisphosphate (competitive), Mn2+, Fe2+, dTDP (noncompetitive), α-D-glucopyranose 1-phosphate (competitive), Cu+, coenzyme A (noncompetitive), Al3+; located in cytosol
   enzyme: phosphoglucomutase [Mycobacterium tuberculosis], encoded by pgmA (I6Y2G3); inhibited by β-D-fructose 2,6-bisphosphate (competitive); located in cytosol
   enzyme: phosphoglucomutase [Homo sapiens], encoded by PGM1 (P36871); cofactors: Mg2+; located in cytoplasm
   enzyme: phosphoglucomutase [Bifidobacterium longum], encoded by pgmA
   enzyme: phosphoglucomutase [Lactococcus lactis], encoded by pgmA
   enzyme: phosphoglucomutase [Solanum tuberosum], encoded by pgm II
   enzyme: phosphoglucomutase [Yersinia enterocolitica (type O:8)], encoded by pgm (A1JQP9)
2. α-D-glucopyranose 1-phosphate + UTP + H+ <=> UDP-α-D-glucose + diphosphate (EC 2.7.7.64, 2.7.7.9; GLUC1PURIDYLTRANS-RXN)
   enzyme: UDP-glucose pyrophosphorylase [Mus musculus], encoded by Ugp2 (Q91ZJ5)
   enzyme: UTP—glucose-1-phosphate uridylyltransferase [Escherichia coli], encoded by galU (b1236); cofactors: Mg2+; located in cytosol
   enzyme: UDP-glucose pyrophosphorylase, gene not recorded
   enzyme: UTP-glucose-1-phosphate uridylyltransferase [Bacillus subtilis], encoded by gtaB (BSU35670)
   enzyme: UTP:glucose-1-phosphate uridylyltransferase [Arabidopsis thaliana], encoded by AT5G52560 (At5g52560)
   enzyme: UDP-D-glucose pyrophosphorylase [Pisum sativum], encoded by USP (Q5W915); activated by Mg2+, Mn2+; inhibited by diphosphate
   enzyme: UTP--glucose-1-phosphate uridylyltransferase [Staphylococcus aureus], encoded by gtaB (SAOUHSC_02801)
   enzyme: UDP-glucose pyrophosphorylase [Leishmania major], encoded by USP (D3G6S4)
   enzyme: UDP-glucose pyrophosphorylase [Mycoplasma pneumoniae], encoded by galU (MPN_667)
   enzyme: UDP-glucose pyrophosphorylase [Arabidopsis thaliana], encoded by UGP (At3g03250)
   enzyme: UDP-glucose pyrophosphorylase [Homo sapiens], encoded by UGP2 (Q16851)
   enzyme: UTP--glucose-1-phosphate uridylyltransferase [Haloferax volcanii], encoded by aglF (HVO_1527)
   enzyme: glucose-1-phosphate uridylyltransferase [Arabidopsis thaliana], encoded by AT2G35020.1 (At2g35020)
   enzyme: UDP-glucose pyrophosphorylase [Saccharomyces cerevisiae], encoded by UGP1 (YKL035W); cofactors: Mg2+; inhibited by CDTA
   enzyme: UDP-galactose/glucose pyrophosphorylase [Cucumis melo], encoded by UGGPase (Q0GZS3)

Genes (19): PGM2, PGM, PGM1, pgcA, algC, pgm, pgmA, pgm II, Ugp2, galU, gtaB, AT5G52560, USP, UGP, UGP2, aglF, AT2G35020.1, UGP1, UGGPase
